bch (ZFIN:ZDB-GENE-070117-2365)
Organism: Danio rerio
Type: Gene Ontology causal activity model

Annotated activities:
- ZDB-GENE-070117-2365 acts causally upstream of or within developmental pigmentation [PMID 9007256]